Pathway figure: KEGG database pathway hsa05200: pathways in cancer
Paper: Identification of Early Warning Signals at the Critical Transition Point of Colorectal Cancer Based on Dynamic Network Analysis. Lei Liu, et al. Front Bioeng Biotechnol. 2020;8:530. PMC7272579, F5
Candidate Homo sapiens genes, from OCR of the figure and alias matching: MDM2, BAX, POLK, CDK6, CDK4, CDK2

Caption: KEGG database pathway hsa05200: pathways in cancer. The green node is the default gene of the pathway map, and the red node is the driver gene of the Driver_CMSi gene set.
